Curated chemical-gene interactions, Comparative Toxicogenomics Database
Organism: Rattus norvegicus

The compound results in increased expression of mRNA:
- Abat, Abcg1, Ablim3, Ackr3, Acp5, Actn1, Add3, Adgre1, Adh1c, Agfg1, Ahnak, Aida, Aif1, Akr1b1, Akr1c19, Aldh1a7, Ano6, Anxa1, Anxa2, Anxa3, Anxa4, Anxa5, Ap1s2, Apaf1, Apbb1ip, Apobec1, Appl1, Aqp7, Arhgap30, Arhgdib, Armcx1, Arpc1b, Asah1, Asns, Aspn, Atf3, Atp6v1d, Axl, B4galt5, B9d1, Bcl2a1, Bicd2, Blvra, C11h3orf70, C1qa, C1qc, C5ar1, C7, Camk2d, Capg, Casp1, Casp12, Casp4, Cav1, Ccl5, Ccl6, Ccn2, Ccna2, Ccnb2, Ccng1, Cd163, Cd200r1, Cd200r1l, Cd276, Cd36, Cd38, Cd48, Cd53, Cd5l, Cd63, Cd68, Cd74, Cd83, Cd86, Cdc42se1, Cdk1, Cdkn1a, Cdkn3, Cemip2, Cerk, Cfd, Cfp, Chsy1, Cidea, Clec4a, Clec4a1, Clec4a3, Clic1, Cmtm3, Cndp1, Cnp, Col12a1, Col1a1, Col1a2, Col3a1, Col4a1, Col4a2, Col5a1, Col5a2, Col6a1, Col6a2, Colec12, Cotl1, Crip1, Crtap, Csf1r, Ctla2a, Ctss, Ctsz, Cttnbp2nl, Cxadr, Cxcl1, Cxcl10, Cxcl16, Cxcl9, Cybb, Cyp26a1, Cyria, Cyrib, Cystm1, Dbndd2, Dpp7, Dram1, Dusp16, Dysf, Ect2, Eeig2, Eif4e3, Emb, Emp1, Enc1, Epb41l2, Epcam, Ezr, F2r, Fabp2, Fam43a, Fam89a, Fat1, Fbn1, Fcer1g, Fcgr1a, Fcgr3a, Fgl2, Fgr, Fhl1, Fhl2, Fli1, Flna, Folr2 (PMID 25380136)
- Fos, Fstl1, Fxyd2, Fxyd5, Fxyd6, Fyn, Gask1b, Gbp2, Gbp4, Get1, Gfra1, Ggta1, Gja4, Glipr1, Gls, Gmfg, Gna14, Gnai2, Gngt2, Gnpda1, Gpnmb, Gpr68, Gpx8, Grn, Gsta3, Gzma, Hagh, Hck, Hmgcr, Hopx, Hpcal1, Mnda, Ifi27l2a, Ifitm1, Ifrd1, Igf2r, Igfbp2, Igsf6, Il2rg, Il7r, Inhbc, Iqgap1, Irf8, Isg20, Isyna1, Itga2b, Itgal, Itgb1, Itgb2, Itgb3, Jak2, Jdp2, Kcnj8, Klf6, Krt18, Krt19, Krt8, Laptm5, Lbh, Lbp, Lcn2, Lcp1, Lcp2, Lgals1, Lgals2, Lgals3, Lgmn, Limk2, Lox, Loxl2, Lpl, Lpxn, Lrrfip1, Lta4h, Ltb, Lum, Lurap1l, Ly86, Ly96, Magee1, Map1lc3a, Mfap4, Mgmt, Mgp, Mindy3, Mki67, Mmp15, Mmp2, Mob3a, Msn, Mt1a, Mt2, Mvp, Myadm, Myo1c, Myo1f, Myo5a, Nagk, Nckap1l, Ndrg1, Nectin2, Nfkbie, Nfkbiz, Nhsl3, Nid1, Nipal2, Nmi, Noct, Npdc1, Nupr1, Olfml2b, Osgin1, Otulinl, Pdgfa, Pea15, Pfkp, Pfn1, Pla2g12a, Pla2g4a, Plac8, Plat, Plau, Pld4, Plek, Plekhh1, Plod2, Plpp2, Plscr1, Plscr2, Pltp, Plpp1, Ppp1r18, Prkcb, Procr, Prr13, Prtfdc1, Psmb10, Psmb8, Psmb9, Psme2, Pstpip1, Pter, Ptpn18, Ptprc, Ptpro, Pxdn, Pycard, Pycr1, Rab30, Rab31 (PMID 25380136)
- Rab32, Rab8b, Rabgap1l, Rac2, Rbm3, Rcn1, Rcn2, Reep5, Rell1, Rgs10, Rgs2, Rgs5, Rhoq, Rnasel, RT1-Ba, RT1-CE5, RT1-Da, RT1-Db1, RT1-DMa, RT1-DMb, RT1-M3-1, Rtn4, S100a10, S100a11, S100a6, Scd2, Selenom, Selenow, Serpina7, Serpinb9, Serpinh1, Sh3bgrl3, Shcbp1, Siglecf, Skap2, Slamf9, Slc15a3, Slc20a1, Slc25a24, Slc25a4, Slc39a6, Slc4a4, Slc66a3, Slc7a1, Smc2, Smoc2, Snap23, Snap29, Soat1, Socs2, Sox4, Sp140, Sparc, Spsb4, Sptan1, Sri, St14, Stk10, Tagln2, Tap2, Tax1bp3, Tes, Thbd, Thyn1, Timp1, Timp2, Tm6sf1, Tmbim1, Tmem106a, Tmem165, Tmem43, Tmem65, Tmsb10, Tnfrsf12a, Tpm1, Tpm3, Tpm4, Trafd1, Trib3, Trim24, Tspan8, Tspo, Tubb6, Tusc3, Tyrobp, U2surp-ps1, Ubd, Ugcg, Ugt2b, Unc5cl, Vasp, Vim, Vopp1, Vsir, Wfdc2, Wfdc21, Wls, Ywhag, Ywhaz, Zbtb4, Zdhhc13, Zdhhc2, Zfyve16 (PMID 25380136)
- Abcb1a, Abhd11-as1, Ablim1, Akr1b15, Aldh18a1, Alpk1, Arsb, Atp8b2, B3galnt1, B4galt6, Basp1, Bbs7, C9, Ccn1, Cd180, Cd300c2, Cd37, Cdkl2, Cetn4, Cfl1, Clca4l, Cnn3, Col11a1, Col6a3, Cp, Crh, Csf1, Cyp2b1, Dap, Dclk1, Dennd2d, F2rl1, Faap20, Fabp4, Fabp5, Otulinl, Fcna, Fmnl2, Fmo5, Fst, Fyb1, Gapt, Gba1, Gbp5, Gca, Gipc2, Glt8d1, Gpx2, Gstm1, Gstm3, Hps3, Igsf3, Itga2, Itpripl2, Kirrel1, Kng1, Lrrcc1, Lxn, Manba, Map1b, Marchf1, Mcm2, Mcoln2, Mcub, Mest, Mlc1, Mov10, Mterf2, Naip6, Nes, Nfkb1, Npm1, Osmr, Oxct1, P2ry12, Papss1, Pde5a, Phgdh, Pkia, Polr2h-ps1, Polr3g, Postn, Ptgfrn, Rab25, Rfx5, Rhoc, S100a4, Schip1, Sema4a, Slc44a5, Slc7a11, Slc8a1, Sucnr1, Synpo2, Tcim, Tcrb, Tfec, Tifa, Tlr1, Tlr2, Tlr8, Tmem184c, Tnfaip8l2, Tnfsf10, Trim55, Vcam1, Vcan, Vldlr, Vtcn1, Zfp367 (PMID 30723492)
- Hmox1, Igfbp1, Klk1b3 (PMID 18289764)

The compound results in decreased expression of mRNA:
- Aadacl2fm3, Abcd3, Abhd14b, Acot2, Acox3, Adgrf5, Adgrl2, Adgrv1, Adh1c, Adh6, Adh7, Adipor2, Aknad1, Akr1c14, Amy1, Ang, Atxn3, Atxn7l2, Bola1, C2cd4d, C2h4orf33, C2h4orf46, Ca1, Ccdc126, Ccl28, Ccnl2, Clock, Col24a1, Cyp2a1, Cyp2j3, Cyp4a3, Dcst1, Dnaaf9, Dvl1, Ebag9, Ecm1, Edem1, Eif3j, Elapor1, Eml4, Enpp1, Epha2, Ercc8, Etnppl, Faah, Fabp12, Fam32a, Fem1c, Foxo1, Fyttd1, Fzd4, Gabpb2, Galnt1, Galnt4, Gcnt4, Gimd1, Gin1, Gkap1, Glyctk, Got2, Gpbp1, Gpsm2, Gstm5l, Gucy1a1, Gucy1b1, H2ac18, Hacd3, Hadh, Hapln2, Hba-a1, Hectd1, Hey1, Hist2h2aa2, Hlf, Hmgcs2, Hnf4a, Hnf4g, Hsd17b4, Icoslg, Il4r, Ipmk, Isoc1, Itga1, Jmy, Kyat3, Kif16b, Larp1b, Ldhal1, Lgr4, Lhx8, Lrig2, Lrp6, Lrrc39, Marchf6, Mbtd1, Mef2d, Mettl25b, Mfsd8, Milr1, Mir126a, Mir135a2, Mir6326, Mmachc, Mmut, Mpv17l, Mst1, Mtfr1, Narf, Nceh1, Ndufc1, Nfib, Nfix, Nim1k, Nipsnap1, Nr1h4, Nr1h5, Nr2f1, Ntrk1, Nudt7, Papss2, Pc, Pcmtd2, Pde4d, Pde8b, Pdk1, Pdp2, Pdzk1, Pgrmc2, Pigy, Plaa, Prkaa2, Ptprs, Rad1, Rassf6, Rbm46, Rdh7, Rnf151, Rnf2, Rps6kb1, Rsbn1, Rtel1, Rwdd4, Scp2, Sdhaf3, Selenoi, Sema6c, Sephs1, Sgf29, Sgms1, Slc10a1 (PMID 30723492)
- Slc16a1, Slc16a12, Slc16a4, Slc25a25, Slc31a1, St3gal1, Stard10, Stk24, Sts, Stt3b, Sult1c2, Sult1e1, Suox, Syne1, Synj2bp, Tat, Tdo2, Tent5c, Timm10b, Tlcd4, Tmem183a, Tob2, Tram1, Trim2, Trpm7, Tyw1, Ube2h, Ubr3, Ugt2b, Usp47, Usp53, Wdr26, Wipi2, Xiap, Yipf3, Zbtb7b, Zcchc24, Zfp655, Zfp91, Zranb1, Zyg11b (PMID 30723492)
- Aadac, Aadat, Abca8a, Abcc2, Abcg5, Abcg8, Acat1, Acbd4, Acox2, Acsl1, Ada, Adhfe1, Adra1b, Afm, Agl, Agtr1a, Akr1c1, Akr1c3, Akr1c3l1, Aldh1b1, Aldh1l2, Amacr, Angptl3, Apmap, Apoa4, Apol9a, Apon, Arrb2, Atrn, Bdh1, Birc3, Bmf, C5h1orf210, C8g, Ca3, Ca5a, Casp7, Cela1, Clp1, Coq10a, Cpq, Crot, Cry1, Cxcl13, Cyba, Cyp2a2, Cyp2c11, Cyp2d4, Cyp2t1, Cyp3a9, Dao, Dcxr, Ddc, Dhrs7, Dio1, Dipk2a, Dpys, Dusp6, Elovl5, Enpep, Extl1, Fabp7, Fahd1, Fmo1, Foxa2, Ftcd, Fzd8, G0s2, Gc, Gcat, Ghr, Gk, Gls2, Gpam, Gstp3, Hal, Hao1, Hao2, Hells, Hexim1, Hjv, Hsd17b2, Hykk, Id4, Ifngr1, Igf2bp3, Igfals, Igfbp3, Il33, Inhbe, Inmt, Insig2, Ivd, Kank1, Kmo, Kynu, L3hypdh, Lgalsl, Lin7a, Lrat, Mdh1, Meox2, Mid1ip1, Mro, Mtmr7, Nat8, Ndrg2, Nox4, Nrep, Oat, Olr59, Otub2, Palmd, Paqr9, Pdzrn3, Pklr, Plekhb1, Ppp1r3b, Ppp1r3c, Prlr, Prnp, Prodh1, Prodh2, Prtg, Prune2, Ptn, Ptprd, R3hdm2, Rab40b, Rassf4, Rdh10, Rgn, Rgs3, Rmdn2, Rnf39, Robo2, Rsrp1, Rtp3, S1pr1, Samd11, Sdr42e1, Sds, Sectm1b, Selenop, Serpina3m, Serpina4, Serpina6, Sez6, Slc17a2, Slc22a23 (PMID 25380136)
- Slc22a8, Slc23a1, Slc25a13, Slc25a30, Slc39a8, Slc46a1, Slfn2, Smoc1, Srd5a1, Srebf1, Stac3, Stard13, Stau2, Steap4, Synrg, Trim59, Tsc22d1, Ttc36, Slc22a30, Vipr1, Xpnpep2, Ypel3, Zeb2, Zfp37 (PMID 25380136)
- A2m, Anxa5, Cd44, Clu, Cp, Ctss, Egf, Fn1, G6pc1, Gstm2, Havcr1, Mgp, Spp1, Timp1, Tmsb10, Vim (PMID 18289764)
- Ppp1cb, Ppp2r5a (PMID 33565098)

The compound affects the expression of mRNA:
- App, Bbox1, Cxcl12, Lrrc28 (PMID 25380136)
- Ccng1, Igkc (PMID 18289764)
- Afp (PMID 9327722)

The compound results in increased expression of protein:
- Edn1, Nppb, Slc6a4 (PMID 26116029)

The compound results in decreased expression of protein:
- Alpl (PMID 11289319)

The compound results in increased secretion of protein:
- Gpt (PMID 33565098)

The compound results in decreased activity of protein:
- Tpo (PMID 26884060)

Interactions in context:
- NAT1 protein results in increased acetylation of the compound (PMID 16192314)
- NAT2 gene polymorphism affects the acetylation of the compound (PMID 16192314)
- NAT2 gene polymorphism results in increased susceptibility to the compound (PMID 16192314)
- NAT2 protein results in increased acetylation of the compound (PMID 16192314)
- the compound results in increased expression of and results in increased secretion of PCOLCE protein (PMID 26396155)

Compound: 4,4'-diaminodiphenylmethane (MeSH C009505)
